MNXR121766: RXN-4846.c

Reaction: Rishitin = 3-hydroxylubimin
Not balanced or not checked.

The same reaction in each source database:
- MetaCyc RXN-4846: 3-hydroxylubimin => rishitin
- ModelSEED rxn24019 (RXN-4846.c): 3-hydroxylubimin = Rishitin
